Curated chemical-gene interactions, Comparative Toxicogenomics Database
Organism: Macaca fascicularis

The compound results in increased expression of protein:
- APOA1, FGB (PMID 9869165)

The compound results in increased activity of protein:
- PPARA (PMID 9869165)

Compound: fenofibric acid (MeSH C006012)
